(5Z,8Z,11Z,14Z)-eicosatetraenoate + O2 = 9-hydroperoxy-(5Z,7E,11Z,14Z)-eicosatetraenoate
Rhea reaction RHEA:63288

Left side:
- (5Z,8Z,11Z,14Z)-eicosatetraenoate [arachidonate]: CHEBI:32395; formula C20H31O2, charge -1; SMILES CCCCC/C=C\C/C=C\C/C=C\C/C=C\CCCC(=O)[O-]
- O2 [dioxygen]: CHEBI:15379; formula O2, charge 0; SMILES O=O
Right side:
- 9-hydroperoxy-(5Z,7E,11Z,14Z)-eicosatetraenoate [9-HPETE(1−)]: CHEBI:146289; formula C20H31O4, charge -1; SMILES CCCCC/C=C\C/C=C\CC(/C=C/C=C\CCCC(=O)[O-])OO
Reaction SMILES (left to right): CCCCC/C=C\C/C=C\C/C=C\C/C=C\CCCC(=O)[O-].O=O>>CCCCC/C=C\C/C=C\CC(/C=C/C=C\CCCC(=O)[O-])OO
Status: approved, chemically balanced.
General form of 1 reaction(s):
- (5Z,8Z,11Z,14Z)-eicosatetraenoate + O2 = 9R-hydroperoxy(5Z,7E,11Z,14Z)-eicosatetraenoate (RHEA:41247)

Enzymes curated in Swiss-Prot (1 proteins, 1 organisms):
- Mus musculus (Mouse): Alox8, Polyunsaturated fatty acid lipoxygenase ALOX8 (O35936; physiological direction left-to-right; experimental; PMID:27435673)

Literature: PMID:27435673
